Type: protein
Organism: Homo sapiens

Targets:
- [this protein] up-regulates the activity of GNA12 by binding. PMID 31160049
- [this protein] up-regulates the activity of GNA13 by binding. PMID 31160049
- [this protein] up-regulates the activity of GNAI1 by binding. PMID 31160049
- [this protein] up-regulates the activity of GNAI3 by binding. PMID 31160049
- [this protein] up-regulates the activity of GNAO1 by binding. PMID 31160049
- [this protein] up-regulates the activity of GNAZ by binding. PMID 31160049

Regulator: LPAR5
Identifier: Q9H1C0
Protein name: Lysophosphatidic acid receptor 5